NME4 (Homo sapiens): relations recorded in HumanCyc
Pathway Commons derived these pairs by rule from the database's reactions. Any PMIDs belong to those reactions, and may not test the pair.

NME4 catalyses a step that follows the step catalysed by A4GALT [PMID 9098850, 10747952, 10748143, 11896312]; ABO [PMID 2121736, 9098850]; AK3 [PMID 9099850, 11485571]; AK4; ALG13 [PMID 9098850]; ALG5 [PMID 9098850]; ATP5F1A [PMID 9098850, 9099850, 11959398, 12110673, 15528193]; ATP5F1B [PMID 9098850, 9099850, 11959398, 12110673, 15528193]; ATP5F1C [PMID 9098850, 9099850, 11959398, 12110673, 15528193]; ATP5F1D [PMID 9098850, 9099850, 11959398, 12110673, 15528193]; ATP5F1E [PMID 9098850, 9099850, 11959398, 12110673, 15528193]; ATP5MC1 [PMID 9098850, 9099850, 11959398, 12110673, 15528193]; ATP5MC2 [PMID 9098850, 9099850, 11959398, 12110673, 15528193]; ATP5MC3 [PMID 9098850, 9099850, 11959398, 12110673, 15528193]; ATP5ME [PMID 9098850, 9099850, 11959398, 12110673, 15528193]; ATP5MF [PMID 9098850, 9099850, 11959398, 12110673, 15528193]; ATP5MG [PMID 9098850, 9099850, 11959398, 12110673, 15528193]; ATP5PB [PMID 9098850, 9099850, 11959398, 12110673, 15528193]; ATP5PD [PMID 9098850, 9099850, 11959398, 12110673, 15528193]; ATP5PF [PMID 9098850, 9099850, 11959398, 12110673, 15528193]; ATP5PO [PMID 9098850, 12110673]; ATP6V0A1 [PMID 9098850, 9572882, 9916796, 10224039, 10888887, 12628346 and 3 more]; ATP6V0B [PMID 9098850, 9572882, 9916796, 10224039, 10888887, 12628346 and 3 more]; ATP6V0C [PMID 9098850, 9572882, 9916796, 10224039, 10888887, 12628346 and 3 more]; ATP6V0D1 [PMID 9098850, 9572882, 9916796, 10224039, 10888887, 12628346 and 3 more].
NME4 catalyses a step that follows the step catalysed by ATP6V0E1 [PMID 9098850, 9572882, 9916796, 10224039, 10888887, 12628346 and 3 more]; ATP6V1A [PMID 9098850, 9572882, 9916796, 10224039, 10888887, 12628346 and 3 more]; ATP6V1B2 [PMID 9098850, 9572882, 9916796, 10224039, 10888887, 12628346 and 3 more]; ATP6V1C1 [PMID 9098850, 9572882, 9916796, 10224039, 10888887, 12628346 and 3 more]; ATP6V1D [PMID 9098850, 9572882, 9916796, 10224039, 10888887, 12628346 and 3 more]; ATP6V1E1 [PMID 9098850, 9572882, 9916796, 10224039, 10888887, 12628346 and 3 more]; ATP6V1F [PMID 9098850, 9572882, 9916796, 10224039, 10888887, 12628346 and 3 more]; ATP6V1G1 [PMID 9098850, 9572882, 9916796, 10224039, 10888887, 12628346 and 3 more]; ATP6V1H [PMID 9098850, 9572882, 9916796, 10224039, 10888887, 12628346 and 3 more]; ATPAF1 [PMID 9098850, 12110673]; ATPAF2 [PMID 9098850, 12110673]; B3GALNT1 [PMID 9098850, 10993897, 12023287]; B3GALT1 [PMID 9098850, 9582303]; B3GALT4 [PMID 1606358, 9098850, 9312075, 21519903]; B3GALT5 [PMID 3349045, 9098850, 10212226, 10837462]; B3GNT2 [PMID 9098850, 9892646, 35508452]; B3GNT5 [PMID 9098850, 11283017]; B4GALNT1 [PMID 1601877, 1606358, 7961890, 9098850]; B4GALNT3 [PMID 9098850]; B4GALNT4 [PMID 9098850]; B4GALT1 [PMID 9098850, 9857011, 11947697, 12763019]; B4GALT2 [PMID 9098850, 9405390]; B4GALT3 [PMID 9098850, 9405390]; B4GALT4 [PMID 9098850, 9792633, 35508452]; B4GALT5 [PMID 9098850].
NME4 catalyses a step that follows the step catalysed by B4GALT6 [PMID 9098850, 10320813]; CDK11A [PMID 9098850]; DNM1 [PMID 9098850]; DNM1L [PMID 9098850]; DNM2 [PMID 9098850]; DNM3 [PMID 9098850]; DOLK [PMID 9098850]; EXT1 [PMID 9098850, 9620772, 9756849]; EXT2 [PMID 9098850, 9620772, 9756849]; GALNT1 [PMID 7592619, 8690719, 9098850]; GALNT10 [PMID 9098850]; GALNT11 [PMID 9098850]; GALNT12 [PMID 9098850]; GALNT13 [PMID 9098850]; GALNT14 [PMID 9098850]; GALNT15 [PMID 9098850]; GALNT16 [PMID 9098850]; GALNT17 [PMID 9098850]; GALNT18 [PMID 9098850]; GALNT2 [PMID 9098850]; GALNT3 [PMID 9098850]; GALNT4 [PMID 9098850]; GALNT5 [PMID 9098850]; GALNT6 [PMID 9098850]; GALNT7 [PMID 9098850].
NME4 catalyses a step that follows the step catalysed by GALNT8 [PMID 9098850]; GALNT9 [PMID 9098850]; GALNTL6 [PMID 9098850]; GBGT1 [PMID 9098850, 23255552]; GCNT2 [PMID 8449405, 9098850, 11739194]; GCNT3 [PMID 9098850, 9915862, 35508452]; GNE [PMID 9098850]; HAS1 [PMID 9098850]; HAS2 [PMID 9098850]; HAS3 [PMID 9098850]; LALBA [PMID 9098850, 11947697]; LSG1 [PMID 9098850]; MT-ATP6 [PMID 9098850, 12110673]; MT-ATP8 [PMID 9098850, 12110673]; MTG1 [PMID 9098850]; NTPCR [PMID 9098850, 17291528]; NUDT10 [PMID 9098850, 12121577]; NUDT11 [PMID 9098850, 12121577]; NUDT5 [PMID 9098850, 27257257]; OGT [PMID 2137449, 9098850]; PIGA [PMID 9098850]; PIGC [PMID 9098850]; PIGH [PMID 9098850]; PIGP [PMID 9098850]; PIGQ [PMID 9098850].
NME4 catalyses a step that follows the step catalysed by PIGY [PMID 9098850]; PKLR [PMID 3126495, 9098850]; PKM [PMID 1854723, 9098850]; UGCG [PMID 8643456, 9098850]; UGT1A4 [PMID 1898728, 9098850, 12433823, 14570768]; UGT1A8 [PMID 9098850, 17875670]; UGT2B11 [PMID 1352209, 2249376, 8301571, 9098850, 12433823, 14570768 and 1 more]; UGT8 [PMID 9098850, 9125199, 25519837]; VDAC1 [PMID 9098850]; VDAC2 [PMID 9098850]; VDAC3 [PMID 9098850]; VPS9D1 [PMID 9098850, 12110673].
NME4 catalyses a step that precedes the step catalysed by ADPGK [PMID 9098850]; ATP5F1A [PMID 9098850, 9099850, 11959398, 12110673, 15528193]; ATP5F1B [PMID 9098850, 9099850, 11959398, 12110673, 15528193]; ATP5F1C [PMID 9098850, 9099850, 11959398, 12110673, 15528193]; ATP5F1D [PMID 9098850, 9099850, 11959398, 12110673, 15528193]; ATP5F1E [PMID 9098850, 9099850, 11959398, 12110673, 15528193]; ATP5MC1 [PMID 9098850, 9099850, 11959398, 12110673, 15528193]; ATP5MC2 [PMID 9098850, 9099850, 11959398, 12110673, 15528193]; ATP5MC3 [PMID 9098850, 9099850, 11959398, 12110673, 15528193]; ATP5ME [PMID 9098850, 9099850, 11959398, 12110673, 15528193]; ATP5MF [PMID 9098850, 9099850, 11959398, 12110673, 15528193]; ATP5MG [PMID 9098850, 9099850, 11959398, 12110673, 15528193]; ATP5PB [PMID 9098850, 9099850, 11959398, 12110673, 15528193]; ATP5PD [PMID 9098850, 9099850, 11959398, 12110673, 15528193]; ATP5PF [PMID 9098850, 9099850, 11959398, 12110673, 15528193]; ATP5PO [PMID 9098850, 12110673]; ATP6V0A1 [PMID 9098850, 9572882, 9916796, 10224039, 10888887, 12628346 and 3 more]; ATP6V0B [PMID 9098850, 9572882, 9916796, 10224039, 10888887, 12628346 and 3 more]; ATP6V0C [PMID 9098850, 9572882, 9916796, 10224039, 10888887, 12628346 and 3 more]; ATP6V0D1 [PMID 9098850, 9572882, 9916796, 10224039, 10888887, 12628346 and 3 more]; ATP6V0E1 [PMID 9098850, 9572882, 9916796, 10224039, 10888887, 12628346 and 3 more]; ATP6V1A [PMID 9098850, 9572882, 9916796, 10224039, 10888887, 12628346 and 3 more]; ATP6V1B2 [PMID 9098850, 9572882, 9916796, 10224039, 10888887, 12628346 and 3 more]; ATP6V1C1 [PMID 9098850, 9572882, 9916796, 10224039, 10888887, 12628346 and 3 more]; ATP6V1D [PMID 9098850, 9572882, 9916796, 10224039, 10888887, 12628346 and 3 more].
NME4 catalyses a step that precedes the step catalysed by ATP6V1E1 [PMID 9098850, 9572882, 9916796, 10224039, 10888887, 12628346 and 3 more]; ATP6V1F [PMID 9098850, 9572882, 9916796, 10224039, 10888887, 12628346 and 3 more]; ATP6V1G1 [PMID 9098850, 9572882, 9916796, 10224039, 10888887, 12628346 and 3 more]; ATP6V1H [PMID 9098850, 9572882, 9916796, 10224039, 10888887, 12628346 and 3 more]; ATPAF1 [PMID 9098850, 12110673]; ATPAF2 [PMID 9098850, 12110673]; CANT1 [PMID 9098850]; CDS1 [PMID 9098850, 9115637]; CDS2 [PMID 9098850, 9099850, 9889000]; CGAS [PMID 9098850, 30007416]; CMAS [PMID 9098850]; CRPPA [PMID 9098850, 26923585]; DCTPP1 [PMID 9099850]; DNM1 [PMID 9098850]; DNM1L [PMID 9098850]; DNM2 [PMID 9098850]; DNM3 [PMID 9098850]; DOLK [PMID 9098850]; ENPP1 [PMID 1315502, 2211644, 7830796, 11771660, 12126783, 12147786 and 1 more]; ENPP3 [PMID 9344668, 10524196, 11342463]; ENTPD1 [PMID 31912, 237878, 1968061, 3511062, 4380255, 8529670 and 6 more]; ENTPD2 [PMID 31912, 237878, 1968061, 3511062, 4380255, 8981046 and 4 more]; ENTPD3 [PMID 31912, 237878, 1968061, 3511062, 4380255, 8981046 and 4 more]; ENTPD8 [PMID 31912, 237878, 1968061, 3511062, 4380255, 8981046 and 4 more]; GCH1 [PMID 2500984, 8068008, 9098850].
NME4 catalyses a step that precedes the step catalysed by GUCY1A1 [PMID 9098850]; GUCY1A2 [PMID 9098850]; GUCY1B1 [PMID 9098850]; GUCY1B2 [PMID 9098850]; GUCY2C [PMID 9098850]; GUCY2D [PMID 9098850]; GUCY2F [PMID 9098850]; ITPA; LSG1 [PMID 9098850]; MT-ATP6 [PMID 9098850, 12110673]; MT-ATP8 [PMID 9098850, 12110673]; MTG1 [PMID 9098850]; NPR1 [PMID 9098850]; NPR2 [PMID 9098850]; NTPCR [PMID 9098850, 17291528]; PCNA [PMID 9098850, 9889000]; PCYT1A [PMID 7918629, 9098850]; PCYT1B [PMID 9098850]; PCYT2 [PMID 9083101, 9098850]; PKLR [PMID 3126495, 9098850]; PKM [PMID 1854723, 9098850]; PPCS [PMID 9098850, 11923312]; PROKR2 [PMID 9098850, 9889000]; TMEM230 [PMID 9098850, 9889000]; UAP1 [PMID 8025165, 9098850, 9603950].
NME4 catalyses a step that precedes the step catalysed by UGP2 [PMID 8631325, 9098850]; VPS9D1 [PMID 9098850, 12110673].
NME4 controls consumption of nucleoside 5'-diphosphate(3-).
NME4 controls production of nucleoside 5'-triphoshate.